COPP protocol
Mus musculus, Comparative Toxicogenomics Database, MeSH C032282

COPP protocol affects the expression of mRNA:
- Nras, Trp53 (PMID 9427043)
